EC 3.1.1.76: poly(3-hydroxyoctanoate) depolymerase (BRENDA) (part 3 of 3)

Protein in Pseudomonas putida KT 2442: phaZ (Q5Y152) [de Eugenio 2007]; gene phaZ [De Eugenio 2010, Arroyo 2011]
Natural substrates and products in Pseudomonas putida KT 2442: poly(3-hydroxyoctanoate) + H2O -> ? [De Eugenio 2010]; the enzyme is specific for medium-chain length PHA, i.e. mcl-PHA, with six or more carbon atoms per monomer. PhaZ depolymerase is an intracellular depolymerase that is located in PHA granules and hydrolyzes specifically mcl-PHAs containing aliphatic and aromatic monomers [Arroyo 2011]
Substrates and products in Pseudomonas putida KT 2442: 1,2,3-tributyryl-sn-glycerol + H2O -> ? [de Eugenio 2007]; hydrolyzes specifically mcl-PHAs containing aliphatic and aromatic monomers, e.g. P(HO-co-HX)n (HO: 87%, HX: 13%), P(HO-co-HX)s (HO: 87%, HX: 13%), PHPhh, PHPhO, P(HN-co-HP) (HN: 55%, HP: 45%) [de Eugenio 2007]; poly(3-hydroxyphenylheptanoate) + H2O -> ? [de Eugenio 2007]; poly(3-hydroxyphenyloctanoate) + H2O -> ? [de Eugenio 2007]; 4-nitrophenyl acetate + H2O -> 4-nitrophenol + acetate [Arroyo 2011]; 4-nitrophenyl octanoate + H2O -> 4-nitrophenol + octanoate [Arroyo 2011]

Protein in Streptomyces beijiangensis: studied in [Gangoiti 2012]
Natural substrates and products in Streptomyces beijiangensis: the enzyme from actinobacteria is active with medium-chain-length polyhydroxyalkanoate with 6 to 14 carbon atoms, e.g. poly(epsilon-caprolactone), as well as with short-chain-length polyhydroxyalkanoates with 3 to 5 carbon atoms like poly(3-hydroxybutyrate), EC 3.1.1.75, but not with poly(ethylene succinate) and poly(L-lactide), substrate specificity in vivo, overview [Gangoiti 2012]; poly(3-hydroxyoctanoate-co-3-hydroxyhexanoate) + H2O -> (R)-3-hydroxyoctanoate + ? (latex suspension) [Gangoiti 2012]; poly(epsilon-caprolactone) + H2O -> ? (latex suspension) [Gangoiti 2012]
Function in Streptomyces beijiangensis: evolution (enzymes from actinobacteria and gammaproteobacteria seem to belong to different subgroups of the mcl PHA depolymerases, sequence comparisons, overview) [Gangoiti 2012]
Localisation in Streptomyces beijiangensis: extracellular [Gangoiti 2012]
pH optimum in Streptomyces beijiangensis: 9.5 (assay at) [Gangoiti 2012]
Temperature optimum in Streptomyces beijiangensis: 30 °C (assay at) [Gangoiti 2012]
Names used in Streptomyces beijiangensis: mcl PHA depolymerase [Gangoiti 2012]; medium-chain-length polyhydroxyalkanoate depolymerase [Gangoiti 2012]

Protein in Pseudomonas sp.: RY-1 [Kim 2000]
Natural substrates and products in Pseudomonas sp.: poly[(R)-3-hydroxyoctanoate]n + H2O -> poly[(R)-3-hydroxyoctanoate]n-x + poly[(R)-3-hydroxyoctanoate]x (utilization of bacterial PHA storage compounds; product: x = 1-5) [Kim 2000]
Substrates and products in Pseudomonas sp.: poly[(R)-3-hydroxynonanoate]n + H2O -> ? [Kim 2000]; poly[(R)-3-hydroxyoctanoate]n + H2O -> poly[(R)-3-hydroxyoctanoate]n-x + poly[(R)-3-hydroxyoctanoate]x (product: x: 1-5) [Kim 2000]
Inhibitors (-) in Pseudomonas sp.: not inhibited by dithioerythritol and phenylmethylsulfonyl fluoride [Kim 2000]
Subunits in Pseudomonas sp.: tetramer (4 identical subunits) [Kim 2000]
Molecular weight in Pseudomonas sp.: 115000 Da [Kim 2000]
pH optimum in Pseudomonas sp.: 8.5 [Kim 2000]
Temperature optimum in Pseudomonas sp.: 35 °C [Kim 2000]

Protein in Streptomyces atratus: studied in [Gangoiti 2012]
Natural substrates and products in Streptomyces atratus: the enzyme from actinobacteria is active with medium-chain-length polyhydroxyalkanoate with 6 to 14 carbon atoms, as well as with short-chain-length polyhydroxyalkanoates with 3 to 5 carbon atoms like poly(3-hydroxybutyrate) and poly(3-hydroxypropionate), EC 3.1.1.75, but not with poly(ethylene succinate), poly(L-lactide), and poly(epsilon-caprolactone), substrate specificity in vivo, overview [Gangoiti 2012]; poly(3-hydroxyoctanoate-co-3-hydroxyhexanoate) + H2O -> (R)-3-hydroxyoctanoate + ? (latex suspension) [Gangoiti 2012]
Function in Streptomyces atratus: evolution (enzymes from actinobacteria and gammaproteobacteria seem to belong to different subgroups of the mcl PHA depolymerases, sequence comparisons, overview) [Gangoiti 2012]
Localisation in Streptomyces atratus: extracellular [Gangoiti 2012]
pH optimum in Streptomyces atratus: 9.5 (assay at) [Gangoiti 2012]
Temperature optimum in Streptomyces atratus: 30 °C (assay at) [Gangoiti 2012]
Names used in Streptomyces atratus: mcl PHA depolymerase [Gangoiti 2012]; medium-chain-length polyhydroxyalkanoate depolymerase [Gangoiti 2012]

Protein in Streptomyces pulveraceus: studied in [Gangoiti 2012]
Natural substrates and products in Streptomyces pulveraceus: the enzyme from actinobacteria is active with medium-chain-length polyhydroxyalkanoate with 6 to 14 carbon atoms, e.g. poly(epsilon-caprolactone), as well as with short-chain-length polyhydroxyalkanoates with 3 to 5 carbon atoms like poly(3-hydroxybutyrate), EC 3.1.1.75, but not with poly(ethylene succinate) and poly(L-lactide), substrate specificity in vivo, overview [Gangoiti 2012]; poly(3-hydroxyoctanoate-co-3-hydroxyhexanoate) + H2O -> (R)-3-hydroxyoctanoate + ? (latex suspension) [Gangoiti 2012]; poly(epsilon-caprolactone) + H2O -> ? (latex suspension) [Gangoiti 2012]
Function in Streptomyces pulveraceus: evolution (enzymes from actinobacteria and gammaproteobacteria seem to belong to different subgroups of the mcl PHA depolymerases, sequence comparisons, overview) [Gangoiti 2012]
Localisation in Streptomyces pulveraceus: extracellular [Gangoiti 2012]
pH optimum in Streptomyces pulveraceus: 9.5 (assay at) [Gangoiti 2012]
Names used in Streptomyces pulveraceus: mcl PHA depolymerase [Gangoiti 2012]; medium-chain-length polyhydroxyalkanoate depolymerase [Gangoiti 2012]

Protein in Rhodococcus equi: studied in [Gangoiti 2012]
Natural substrates and products in Rhodococcus equi: no activity with poly(ethylene succinate), poly(L-lactide), poly(3-hydroxybutyrate), poly(3-hydroxybutyrate-co-3-hydroxyvalerate), and poly(epsilon-caprolactone), substrate specificity, overview [Gangoiti 2012]; poly(3-hydroxyoctanoate-co-3-hydroxyhexanoate) + H2O -> (R)-3-hydroxyoctanoate (latex suspension) [Gangoiti 2012]
Function in Rhodococcus equi: evolution (enzymes from actinobacteria and gammaproteobacteria seem to belong to different subgroups of the mcl PHA depolymerases, sequence comparisons, overview) [Gangoiti 2012]
Localisation in Rhodococcus equi: extracellular [Gangoiti 2012]
pH optimum in Rhodococcus equi: 9.5 (assay at) [Gangoiti 2012]
Names used in Rhodococcus equi: mcl PHA depolymerase [Gangoiti 2012]; medium-chain-length polyhydroxyalkanoate depolymerase [Gangoiti 2012]

Protein in Pseudomonas alcaligenes LB19: studied in [Kim 2002, Seo 2012]; phaZ (Q6UFW4) (gene phaZ, precursor; gene phaZ) [Kim 2005]
Natural substrates and products in Pseudomonas alcaligenes LB19: poly(3-hydroxyalkanoate) + H2O -> oligo(3-hydroxyalkanoate) + 3-hydroxyalkanoate [Kim 2005]
Substrates and products in Pseudomonas alcaligenes LB19: the enzyme shows no activity with poly(3-hydroxybutyrate), polycaprolactone, and poly(L-lactide) [Kim 2002]; poly(3-hydroxyalkanoate) + H2O -> oligo(3-hydroxyalkanoate) + 3-hydroxyalkanoate (several bacterial aliphatic and aromatic medium-chain length poly(3-hydroxyalkanoates), aliphatic substrates are preferred) [Kim 2002]; 4-nitrophenyl octanoate + H2O -> 4-nitrophenol + octanoate [Kim 2005]; poly(3-hydroxyhexanoate-co-3-hydroxyoctanoate-co-3-hydroxydecanoate) + H2O -> ? (the substrate consists of Poly(4.4% 3-hydroxyhexanoate-co-86.0% 3-hydroxyoctanoate-co-9.6% 3-hydroxydecanoate) in a latex suspension) [Seo 2012]

Protein in Talaromyces funiculosus: studied in [Hisano 2005]
Reaction and mechanism in Talaromyces funiculosus: [oxycarbonyl[(R)-2-pentylethylene]]n + H2O = [oxycarbonyl[(R)-2-pentylethylene]]m + [oxycarbonyl[(R)-2-pentylethylene]]g (active site residues are Ser19, Asp101, and His135 located at the bottom of a crevice, two possible PHA degradation reaction mechanisms) [Hisano 2005]
Subunits in Talaromyces funiculosus: the enzyme shows a alpha/beta hydrolase fold with a topological arrangement resulting from circular permutation [Hisano 2005]
Crystal structure in Talaromyces funiculosus: crystal structure determination and analysis at 1.7 A resolution [Hisano 2005]
Names used in Talaromyces funiculosus: PHA depolymerase [Hisano 2005]; polyhydroxyalkanoate depolymerase [Hisano 2005]; type II PHA depolymerase [Hisano 2005]

Protein in Pseudomonas luteola M13-4: studied in [Rhee 2006]
Substrates and products in Pseudomonas luteola M13-4: 4-nitrophenyl dodecanoate + H2O -> 4-nitrophenol + dodecanoate (10.4% of the activity with p-nitrophenydecanoate) [Rhee 2006]; 4-nitrophenyl hexanoate + H2O -> 4-nitrophenol + hexanoate (58.4% of the activity with p-nitrophenydecanoate) [Rhee 2006]; 4-nitrophenyl octanoate + H2O -> 4-nitrophenol + octanoate (71.9% of the activity with p-nitrophenydecanoate) [Rhee 2006]; no activity with polycaprolactone and poly(3-hydroxybutyrate) [Rhee 2006]; p-nitrophenyl decanoate + H2O -> 4-nitrophenol + decanoate [Rhee 2006]

Protein in Pseudomonas stutzeri: 1317 [Yuan 2008]
Substrates and products in Pseudomonas stutzeri: polyhydroxyalkanoate + H2O -> 3-hydroxyhexanoic acid + 3-hydroxyoctanoic acid (product: monomers of microbial polyhydroxyalkanoates, mainly 3-hydroxyhexanoic acid and 3-hydroxyoctanoic acid, are produced by overexpressing polyhydroxyalkanoates depolymerase gene phaZ, together with putative longchain fatty acid transport protein fadL of Pseudomonas putida KT2442 and acyl-CoA synthetase (fadD) of Escherichia coli MG1655 in Pseudomonas putida KT2442) [Yuan 2008]
Localisation in Pseudomonas stutzeri: extracellular [Yuan 2008]
Cloning in Pseudomonas stutzeri: overexpressing polyhydroxyalkanoates depolymerase gene phaZ, together with putative longchain fatty acid transport protein fadL of Pseudomonas putida KT2442 and acyl-CoA synthetase (fadD) of Escherichia coli MG1655 in Pseudomonas putida KT2442 [Yuan 2008]
Names used in Pseudomonas stutzeri: PhaZ [Yuan 2008]; polyhydroxyalkanoate depolymerase [Yuan 2008]

Protein in Streptomyces venezuelae SO1: isolated from a soil sample taken at the Campus of the University of the Basque Country, Bizkaia, Spain [Santos 2013]
Substrates and products in Streptomyces venezuelae SO1: 4-nitrophenyl decanoate + H2O -> ? (high activity) [Santos 2013]; 4-nitrophenyl dodecanoate + H2O -> ? (high activity) [Santos 2013]; 4-nitrophenyl hexadecanoate + H2O -> ? (lower activity) [Santos 2013]; the enzyme catalyzes the hydrolysis of poly-3-hydroxyoctanoate to monomeric units and the ring-opening polymerization of beta-butyrolactone and lactides, while epsilon-caprolactone and pentadecalactone are hardly polymerized, the enzyme shows esterase activity with tributyrin as substrate. It is unable of hydrolysing olive oil, and shows poor activity with 4-nitrophenyl esteras of acetate, butyrate, and octadecanoate [Santos 2013]; poly(3-hydroxyoctanoate-co-3-hydroxyhexanoate) + H2O -> (R)-3-hydroxyoctanoate + ? (latex suspension; product: the monomer of 3-hydroxyoctanoate and the trimer are detected as the main hydrolysis products, representing 28 and 35% of the total degradation products, respectively. Additionally, dimers as well as the trimer are also detected as minor products, longer periods of incubation increase the concentration of the monomer, whereas that of trimers decreases markedly) [Santos 2013]

Protein in Acidovorax sp. TP4: enzyme type I and II [Wang 2002]
Substrates and products in Acidovorax sp. TP4: substrate specificity, overview, reaction product analysis by NMR [Wang 2002]; poly(3-hydroxybutyrate) + H2O -> oligo(3-hydroxybutyrate) [Wang 2002]; poly(3-hydroxybutyrate-co-3-hydroxypropionate) + H2O -> ? (higher activity with substrate of lower crystallinity irrespective the cyrstalline structure) [Wang 2002]; poly(3-hydroxypropionate) + H2O -> oligo(3-hydroxypropionate) [Wang 2002]

Protein in Ralstonia pickettii T1: enzyme type I and II according to the lipase box in the catalytic domain [Wang 2002]
Substrates and products in Ralstonia pickettii T1: substrate specificity, overview, reaction product analysis by NMR [Wang 2002]; poly(3-hydroxybutyrate) + H2O -> oligo(3-hydroxybutyrate) (preferred substrate) [Wang 2002]; poly(3-hydroxybutyrate-co-3-hydroxypropionate) + H2O -> ? [Wang 2002]; poly(3-hydroxypropionate) + H2O -> oligo(3-hydroxypropionate) [Wang 2002]

Protein in Thermus thermophilus HB8 / ATCC 27634 / DSM 579: the enzyme is encoded in parts of gene TTHA1605 [Papaneophytou 2011]
Natural substrates and products in Thermus thermophilus HB8 / ATCC 27634 / DSM 579: poly(3-hydroxydecanoate-co-3-hydroxhyoctanoate) + H2O -> ? [Papaneophytou 2011]; poly(3-hydroxyoctanoic acid) + H2O -> ? [Papaneophytou 2011]
Substrates and products in Thermus thermophilus HB8 / ATCC 27634 / DSM 579: 4-nitrophenyl octanoate + H2O -> octanoate + 4-nitrophenol [Papaneophytou 2011]; substrate specificity, overview, the extracellular mcl-PHA depolymerase is also capable of hydrolyzing various short- and medium-chain length 4-nitrophenyl-alkanoates, no activity with poly(3-hydroxybutyrate) [Papaneophytou 2011]

Protein in Stenotrophomonas maltophilia SL6 / Stenotrophomonas maltophilia W1: studied in [Gangoiti 2012]
Natural substrates and products in Stenotrophomonas maltophilia SL6 / Stenotrophomonas maltophilia W1: no activity with poly(ethylene succinate), poly(L-lactide), and poly(epsilon-caprolactone), substrate specificity, overview [Gangoiti 2012]; no activity with poly(ethylene succinate), poly(L-lactide), poly(3-hydroxybutyrate), and poly(epsilon-caprolactone), substrate specificity, overview [Gangoiti 2012]; poly(3-hydroxyoctanoate-co-3-hydroxyhexanoate) + H2O -> (R)-3-hydroxyoctanoate (latex suspension) [Gangoiti 2012]; poly(3-hydroxyoctanoate-co-3-hydroxyhexanoate) + H2O -> (R)-3-hydroxyoctanoate + ? (latex suspension) [Gangoiti 2012]

Protein in Comamonas sp.: P37C [Quinteros 1999]
Natural substrates and products in Comamonas sp.: poly[(R)-3-hydroxyoctanoate]n + H2O -> poly[(R)-3-hydroxyoctanoate]n-x + poly[(R)-3-hydroxyoctanoate]x (utilization of bacterial PHA storage compounds; product: x = 1-5) [Quinteros 1999]
Substrates and products in Comamonas sp.: poly[(R)-3-hydroxyoctanoate]n + H2O -> poly[(R)-3-hydroxyoctanoate]n-x + poly[(R)-3-hydroxyoctanoate]x (acts also on copolymers with 3-hydroxyundecanotate; product: x: 1-5) [Quinteros 1999]
Localisation in Comamonas sp.: extracellular [Quinteros 1999]

Protein in Pseudomonas sp. RY-1: RY-1 [Kim 2000]
Natural substrates and products in Pseudomonas sp. RY-1: poly[(R)-3-hydroxyoctanoate]n + H2O -> poly[(R)-3-hydroxyoctanoate]n-x + poly[(R)-3-hydroxyoctanoate]x (utilization of bacterial PHA storage compounds; product: x = 1-5) [Kim 2000]
Substrates and products in Pseudomonas sp. RY-1: poly[(R)-3-hydroxynonanoate]n + H2O -> ? [Kim 2000]; poly[(R)-3-hydroxyoctanoate]n + H2O -> poly[(R)-3-hydroxyoctanoate]n-x + poly[(R)-3-hydroxyoctanoate]x (product: x: 1-5) [Kim 2000]

Protein in Pseudomonas putida KT 2240: studied in [Raiger-Iustman 2008]
Natural substrates and products in Pseudomonas putida KT 2240: Enhanced depolymerization obtained in the mutant could be attributable to the higher depolymerase gene (phaZ) expression and the fact that during the stationary phase the carbon source for polyhydroxyalkanoate synthesis is depleted. [Raiger-Iustman 2008]; The genes phaC1 and phaC2, which encode two polyhydroxyalkanoate polymerases, are separated by phaZ, which encodes a polyhydroxyalkanoate depolymerase. [Raiger-Iustman 2008]; the stationary sigma factor might control the genes involved in polyhydroxyalkanoate metabolism. The inactivation of the rpoS gene increases the polyhydroxyalkanoate degradation rate. [Raiger-Iustman 2008]

Protein in Pseudomonas alcaligenes SL1: studied in [Gangoiti 2012]
Natural substrates and products in Pseudomonas alcaligenes SL1: no activity with poly(ethylene succinate), poly(L-lactide), poly(3-hydroxybutyrate-co-3-hydroxyvalerate), and poly(3-hydroxybutyrate), substrate specificity, overview [Gangoiti 2012]; poly(3-hydroxyoctanoate-co-3-hydroxyhexanoate) + H2O -> (R)-3-hydroxyoctanoate + ? (latex suspension) [Gangoiti 2012]; poly(epsilon-caprolactone) + H2O -> ? (latex suspension) [Gangoiti 2012]

Protein in Rhodospirillum rubrum: Rru_A3356 (Q2RNZ5) [Heinrich 2016]
Variants in Rhodospirillum rubrum: C176A (mutation C176A in the active site leads to a slight increase in poly-3-hydroxyalkanoate accumulation in a recombinant strain) [Heinrich 2016]
Application in Rhodospirillum rubrum: synthesis (engineering of Rhodospirillum rubrum to synthesize a heteropolymer of mainly 3-hydroxydecanoic acid and 3-hydroxyoctanoic acid from CO- and CO2-containing artificial synthesis gas (syngas) using Pseudomonas putida 3-hydroxyacyl acyl carrier protein thioesterase, a medium-chain-length fatty acid coenzyme A ligase, and an medium-chain-length polyhydroxyalkanoate synthase. A heteropolymer of 3-hydroxydecanoic acid and 3-hydroxyoctanoic acid accumulates to up to 7.1% (wt/wt) of the cell dry weight. The recombinant strains are able to partially degrade the polymer, and the deletion of isoform PhaZ2 does not reduce mobilization of the accumulated polymer significantly. Mutation C176A in the active site of PhaZ2 leads to a slight increase in poly-3-hydroxyalkanoate accumulation) [Heinrich 2016]
Names used in Rhodospirillum rubrum: Rru_A3356 [Heinrich 2016]

Protein in Comamonas sp. P37C: P37C [Quinteros 1999]
Natural substrates and products in Comamonas sp. P37C: poly[(R)-3-hydroxyoctanoate]n + H2O -> poly[(R)-3-hydroxyoctanoate]n-x + poly[(R)-3-hydroxyoctanoate]x (utilization of bacterial PHA storage compounds; product: x = 1-5) [Quinteros 1999]
Substrates and products in Comamonas sp. P37C: poly[(R)-3-hydroxyoctanoate]n + H2O -> poly[(R)-3-hydroxyoctanoate]n-x + poly[(R)-3-hydroxyoctanoate]x (acts also on copolymers with 3-hydroxyundecanotate; product: x: 1-5) [Quinteros 1999]

Protein in Streptomyces sp. KJ-72: studied in [Kim 2003]
Substrates and products in Streptomyces sp. KJ-72: the enzyme shows no lipase activity, the enzyme is active with several 4-nitrophenyl esters of fatty acids [Kim 2003]; poly(3-hydroxyheptanoate) + H2O -> di(3-hydroxyheptanoate) (product: main product, small amount of monomeric product, no oligomers, identification by GC/MS) [Kim 2003]

Protein in Pseudomonas alcaligenes M4-7: phaZ (Q84C08) (gene phaZ, precursor; gene phaZ) [Kim 2005]
Natural substrates and products in Pseudomonas alcaligenes M4-7: poly(3-hydroxyalkanoate) + H2O -> oligo(3-hydroxalkanoate) [Kim 2005]
Substrates and products in Pseudomonas alcaligenes M4-7: 4-nitrophenyl octanoate + H2O -> 4-nitrophenol + octanoate [Kim 2005]

Protein in Bdellovibrio bacteriovorus HD100: orf Bd3709 [Martinez 2012]
Natural substrates and products in Bdellovibrio bacteriovorus HD100: the enzyme is an endoexohydrolase that cleaves both large and small polyhydroxyalkanoate molecules, producing mainly dimers but also monomers and trimers. The enzyme specifically degrades medium-chain-length polyhydroxyalkanoates and is inactive toward short-chain-length polyhydroxyalkanoates like polyhydroxybutyrate [Martinez 2012]; polyhydroxyalkanoate latex + H2O -> ? [Martinez 2012]

Protein in Rhodococcus equi W2: studied in [Gangoiti 2012]
Natural substrates and products in Rhodococcus equi W2: no activity with poly(ethylene succinate), poly(L-lactide), poly(3-hydroxybutyrate), poly(3-hydroxybutyrate-co-3-hydroxyvalerate), and poly(epsilon-caprolactone), substrate specificity, overview [Gangoiti 2012]; poly(3-hydroxyoctanoate-co-3-hydroxyhexanoate) + H2O -> (R)-3-hydroxyoctanoate (latex suspension) [Gangoiti 2012]

Protein in Streptomyces beijiangensis SL15 / Streptomyces pulveraceus W3: studied in [Gangoiti 2012]
Natural substrates and products in Streptomyces beijiangensis SL15 / Streptomyces pulveraceus W3: the enzyme from actinobacteria is active with medium-chain-length polyhydroxyalkanoate with 6 to 14 carbon atoms, e.g. poly(epsilon-caprolactone), as well as with short-chain-length polyhydroxyalkanoates with 3 to 5 carbon atoms like poly(3-hydroxybutyrate), EC 3.1.1.75, but not with poly(ethylene succinate) and poly(L-lactide), substrate specificity in vivo, overview [Gangoiti 2012]; poly(3-hydroxyoctanoate-co-3-hydroxyhexanoate) + H2O -> (R)-3-hydroxyoctanoate + ? (latex suspension) [Gangoiti 2012]

Protein in Pseudomonas indica K2 / DSM 16298: studied in [Elbanna 2004]
Substrates and products in Pseudomonas indica K2 / DSM 16298: substrate specificity, no activity with homopolymers of 3-mercaptopropionate and 3-mercaptobutyrate, or the co-polymeric poly(3-hydroxybutyrate-co-3-mercaptopropionate) [Elbanna 2004]

Protein in Pseudomonas stutzeri 1317: 1317 [Yuan 2008]
Substrates and products in Pseudomonas stutzeri 1317: polyhydroxyalkanoate + H2O -> 3-hydroxyhexanoic acid + 3-hydroxyoctanoic acid (product: monomers of microbial polyhydroxyalkanoates, mainly 3-hydroxyhexanoic acid and 3-hydroxyoctanoic acid, are produced by overexpressing polyhydroxyalkanoates depolymerase gene phaZ, together with putative longchain fatty acid transport protein fadL of Pseudomonas putida KT2442 and acyl-CoA synthetase (fadD) of Escherichia coli MG1655 in Pseudomonas putida KT2442) [Yuan 2008]

Protein in Streptomyces anulatus SL11: studied in [Gangoiti 2012]
Natural substrates and products in Streptomyces anulatus SL11: the enzyme from actinobacteria is active with medium-chain-length polyhydroxyalkanoate with 6 to 14 carbon atoms, e.g. poly(epsilon-caprolactone), as well as with short-chain-length polyhydroxyalkanoates with 3 to 5 carbon atoms like poly(3-hydroxybutyrate) and poly(3-hydroxypropionate), EC 3.1.1.75, but not with poly(ethylene succinate) and poly(L-lactide), substrate specificity in vivo, overview [Gangoiti 2012]

Protein in Streptomyces atratus SL2: studied in [Gangoiti 2012]
Natural substrates and products in Streptomyces atratus SL2: the enzyme from actinobacteria is active with medium-chain-length polyhydroxyalkanoate with 6 to 14 carbon atoms, as well as with short-chain-length polyhydroxyalkanoates with 3 to 5 carbon atoms like poly(3-hydroxybutyrate) and poly(3-hydroxypropionate), EC 3.1.1.75, but not with poly(ethylene succinate), poly(L-lactide), and poly(epsilon-caprolactone), substrate specificity in vivo, overview [Gangoiti 2012]

Protein in Streptomyces omiyaensis SO2 CECT 7923: isolated from soil, gene phaZSomSO2 [Gangoiti 2012]
Natural substrates and products in Streptomyces omiyaensis SO2 CECT 7923: the enzyme from actinobacteria is active with medium-chain-length polyhydroxyalkanoate with 6 to 14 carbon atoms, e.g. poly(epsilon-caprolactone), as well as with short-chain-length polyhydroxyalkanoates with 3 to 5 carbon atoms like poly(3-hydroxybutyrate) and poly(3-hydroxypropionate), EC 3.1.1.75, but not with poly(ethylene succinate) and poly(L-lactide), substrate specificity in vivo, overview [Gangoiti 2012]

Protein in Streptomyces roseolus SL3 CECT 7919: isolated from sludge, gene phaZSroSL3 [Gangoiti 2012]
Natural substrates and products in Streptomyces roseolus SL3 CECT 7919: the enzyme from actinobacteria is active with medium-chain-length polyhydroxyalkanoate with 6 to 14 carbon atoms, e.g. poly(epsilon-caprolactone), as well as with short-chain-length polyhydroxyalkanoates with 3 to 5 carbon atoms like poly(3-hydroxybutyrate) and poly(3-hydroxypropionate), EC 3.1.1.75, but not with poly(ethylene succinate) and poly(L-lactide), substrate specificity in vivo, overview [Gangoiti 2012]

Protein in Streptomyces venezuelae SO1 CECT 7920: gene phaZSveSO1 [Gangoiti 2012]
Substrates and products in Streptomyces venezuelae SO1 CECT 7920: poly(3-hydroxyoctanoate-co-3-hydroxyhexanoate) + H2O -> (R)-3-hydroxyoctanoate + ? (latex suspension) [Gangoiti 2012]

Protein in Streptomyces exfoliatus DSMZ 41693: studied in [Martinez 2015]
Substrates and products in Streptomyces exfoliatus DSMZ 41693: polyhydroxyoctanoate-co-hexanoate + H2O -> (R)-3-hydroxyoctanoic acid + ? [Martinez 2015]

Protein in Pseudomonas putida H14: Q6PLI2 (gene phaZ) [Jiang 2004]

Protein in Rhodospirillum rubrum DSM 467: Rru_A3356 (Q2RNZ5) [Heinrich 2016]

References:
[Quinteros 1999] Quinteros, R.; Goodwin, S.; Lenz, R.W.; Park, W.H. Extracellular degradation of medium chain length poly(beta-hydroxyalkanoates) by Comamonas sp. (1999), Int. J. Biol. Macromol., 25, 135-143.
[Kim 2000] Kim, H.M.; Ryu, K.E.; Bae, K.S.; Rhee, Y.H. Purification and characterization of the extracellular medium-chain-length polyhydroxyalkanoate depolymerase from Pseudomonas sp. RY-1 (2000), J. Biosci. Bioeng., 89, 196-198.
[Kim 2003] Kim, H.J.; Kim, D.Y.; Nam, J.S.; Bae, K.S.; Rhee, Y.H. Characterization of an extracellular medium-chain-length poly(3-hydroxyalkanoate) depolymerase from Streptomyces sp. KJ-72 (2003), Antonie van Leeuwenhoek, 83, 183-189.
[Elbanna 2004] Elbanna, K.; Lütke-Eversloh, T.; Jendrossek, D.; Luftmann, H.; Steinbüchel, A. Studies on the biodegradability of polythioester copolymers and homopolymers by polyhydroxyalkanoate (PHA)-degrading bacteria and PHA depolymerase (2004), Arch. Microbiol., 182, 212-225.
[Kim 2002] Kim, D.Y; Nam, J.S.; Rhee, Y.H. Characterization of an extracellular medium-chain-length poly(3-hydroxyalkanoate) depolymerase from Pseudomonas alcaligenes LB19 (2002), Biomacromolecules, 3, 291-296.
[Wang 2002] Wang, Y.; Inagawa, Y.; Saito, T.; Kasuya, K.i.; Doi, Y.; Inoue, Y. Enzymatic hydrolysis of bacterial poly(3-hydroxybutyrate-co-3-hydroxypropionate)s by poly(3-hydroxyalkanoate) depolymerase from Acidovorax sp. TP4 (2002), Biomacromolecules, 3, 828-834.
[Jiang 2004] Jiang, Y.; Ye, J.; Wu, H.; Zhang, H. Cloning and expression of the polyhydroxyalkanoate depolymerase gene from Pseudomonas putida, and characterization of the gene product (2004), Biotechnol. Lett., 26, 1585-1588.
[Kim 2005] Kim, D.Y.; Kim, H.C.; Kim, S.Y.; Rhee, Y.H. Molecular characterization of extracellular medium-chain-length poly(3-hydroxyalkanoate) depolymerase genes from Pseudomonas alcaligenes strains (2005), J. Microbiol., 43, 285-294.
[Hisano 2005] Hisano, T.; Tezuka, Y.; Kasuya, K.; Kbayashi, T.; Shiraki, M.; Iwata, T.; Doi, Y.; Saito, T.; Miki, K. Crystal structure of the type II PHA depolymerase (2005), Polym. Reprints, 46, 253-254.
[Rhee 2006] Rhee, Y.H.; Kim, Y.H.; Shin, K. Characterization of an extracellular poly(3-hydroxyoctanoate) depolymerase from the marine isolate, Pseudomonas luteola M13-4 (2006), Enzyme Microb. Technol., 38, 529-535.
[de Eugenio 2007] de Eugenio, L.I.; Garcia, P.; Luengo, J.M.; Sanz, J.M.; Roman, J.S.; Garcia, J.L.; Prieto, M.A. Biochemical evidence that phaZ gene encodes a specific intracellular medium chain length polyhydroxyalkanoate depolymerase in Pseudomonas putida KT2442: characterization of a paradigmatic enzyme (2007), J. Biol. Chem., 282, 4951-4962.
[Yuan 2008] Yuan, M.Q.; Shi, Z.Y.; Wei, X.X.; Wu, Q.; Chen, S.F.; Chen, G.Q. Microbial production of medium-chain-length 3-hydroxyalkanoic acids by recombinant Pseudomonas putida KT2442 harboring genes fadL, fadD and phaZ (2008), FEMS Microbiol. Lett., 283, 167-175.
[Raiger-Iustman 2008] Raiger-Iustman, L.J.; Ruiz, J.A. The alternative sigma factor, sigmaS, affects polyhydroxyalkanoate metabolism in Pseudomonas putida (2008), FEMS Microbiol. Lett., 284, 218-224.
[De Eugenio 2010] De Eugenio, L.; Escapa, I.; Morales, V.; Dinjaski, N.; Galan, B.; Garcia, J.; Prieto, M. The turnover of medium-chain-length polyhydroxyalkanoates in Pseudomonas putida KT2442 and the fundamental role of PhaZ depolymerase for the metabolic balance (2010), Environ. Microbiol., 12, 207-221.
[Arroyo 2011] Arroyo, M.; Garcia-Hidalgo, J.; Villalon, M.; de Eugenio, L.; Hormigo, D.; Acebal, C.; Garcia, J.L.; Prieto, M.A.; de la Mata, I. Characterization of a novel immobilized biocatalyst obtained by matrix-assisted refolding of recombinant polyhydroxyoctanoate depolymerase from Pseudomonas putida KT2442 isolated from inclusion bodies (2011), J. Ind. Microbiol. Biotechnol., 38, 1203-1209.
[Papaneophytou 2011] Papaneophytou, C.; Velali, E.; Pantazaki, A. Purification and characterization of an extracellular medium-chain length polyhydroxyalkanoate depolymerase from Thermus thermophilus HB8 (2011), Polym. Degrad. Stab., 96, 670-678.
[Martinez 2012] Martinez, V.; de la Pena, F.; Garcia-Hidalgo, J.; de la Mata, I.; Garcia, J.L.; Prieto, M.A. Identification and biochemical evidence of a medium-chain-length polyhydroxyalkanoate depolymerase in the Bdellovibrio bacteriovorus predatory hydrolytic arsenal (2012), Appl. Environ. Microbiol., 78, 6017-6026.
[Gangoiti 2012] Gangoiti, J.; Santos, M.; Prieto, M.A.; de la Mata, I.; Serra, J.L.; Llama, M.J. Characterization of a novel subgroup of extracellular medium-chain-length polyhydroxyalkanoate depolymerases from actinobacteria (2012), Appl. Environ. Microbiol., 78, 7229-7237.
[Santos 2013] Santos, M.; Gangoiti, J.; Keul, H.; Moeller, M.; Serra, J.L.; Llama, M.J. Polyester hydrolytic and synthetic activity catalyzed by the medium-chain-length poly(3-hydroxyalkanoate) depolymerase from Streptomyces venezuelae SO1 (2013), Appl. Microbiol. Biotechnol., 97, 211-222.
[Seo 2012] Seo, B.S.; Kim, d.o..Y.; Ni, Y.Y.; Son, K.H.; Park, H.Y.; Rhee, Y.H. Non-ionic polysorbate surfactants: alternative inducers of medium-chain-length poly(3-hydroxyalkanoates) (MCL-PHAs) for production of extracellular MCL-PHA depolymerases (2012), Biores. Technol., 121, 47-53.
[Heinrich 2016] Heinrich, D.; Raberg, M.; Fricke, P.; Kenny, S.T.; Morales-Gamez, L.; Babu, R.P.; OConnor, K.E.; Steinbuechel, A. Synthesis gas (Syngas)-derived medium-chain-length polyhydroxyalkanoate synthesis in engineered Rhodospirillum rubrum (2016), Appl. Environ. Microbiol., 82, 6132-6140 .
[Martinez 2015] Martinez, V.; de Santos, P.G.; Garcia-Hidalgo, J.; Hormigo, D.; Prieto, M.A.; Arroyo, M.; de la Mata, I. Novel extracellular medium-chain-length polyhydroxyalkanoate depolymerase from Streptomyces exfoliatus K10 DSMZ 41693 a promising biocatalyst for the efficient degradation of natural and functionalized mcl-PHAs (2015), Appl. Microbiol. Biotechnol., 99, 9605-9615 .